psl and pyoverdine operon regulator, PpyR (ppyR, PA2663)

Organism: Pseudomonas aeruginosa PAO1
Location: Cytoplasmic Membrane